Causal activity model. Organism: Mus musculus.

1. activity of Abcg2 [PMID 22578166]
   is causally upstream of or within step 2 (glutathione transport) [PMID 22578166]
2. glutathione transport
   occurs in: brain [PMID 22578166]
3. activity of Abcg2 [PMID 22578166]
   is causally upstream of or within step 4 (lipid oxidation) [PMID 22578166]
4. lipid oxidation
   occurs in: brain [PMID 22578166]
5. activity of Abcg2 [PMID 22578166]
   is causally upstream of or within step 6 (gene expression) [PMID 22578166]
6. gene expression
   input: Hmox1 [PMID 22578166]; Cma1 [PMID 22578166]; Icam1 [PMID 22578166]; Nfe2l2 [PMID 22578166]
7. activity of Abcg2 [PMID 22578166]
   is causally upstream of or within memory [PMID 22578166]
8. activity of Abcg2 [PMID 22578166]
   is causally upstream of or within cognition [PMID 22578166]
9. activity of Abcg2 [PMID 22578166]
   is causally upstream of or within response to oxidative stress [PMID 22578166]
10. activity of Abcg2 [PMID 22578166]
   is causally upstream of or within step 11 (inflammatory response) [PMID 22578166]
11. inflammatory response
   occurs in: brain [PMID 22578166]

Gene products: Abcg2, Cma1, Hmox1, Icam1, Nfe2l2

Model: Abcg2 mouse PMID:22578166